high affinity immunoglobulin alpha and immunoglobulin mu Fc receptor
KEGG ortholog K16851
Symbol: FCAMR, CD351

## Functional classification
KEGG Orthology (KO) > Brite Hierarchies > Protein families: signaling and cellular processes > CD molecules
CD molecules > Proteins

## Genes in model organisms
Homo sapiens (human): FCAMR
Mus musculus (house mouse): Fcamr
Rattus norvegicus (rat): Fcamr

## References
McDonald KJ et al. Expression of Fc alpha/mu receptor by human mesangial cells: a candidate receptor for immune complex deposition in IgA nephropathy. Biochem Biophys Res Commun 290:438-42 (2002) doi:10.1006/bbrc.2001.6218
